A compound

Properties
- Formula: C21H27NO7
- Exact mass: 405.1788
- Mol weight: 405.44

Classification
- Phytochemical compounds > Alkaloids > Alkaloids derived from ornithine > Pyrrolizidine alkaloids

The compound described above: Clivoline
KEGG compound C10282

Cross-references
- CAS: 33979-15-6
- PubChem: 12468
- ChEBI: 3748
- KNApSAcK: C00002082
- J-GLOBAL: J39.150F
